MNXR122733: RXN-9240.c

Reaction: S-adenosyl-L-homocysteine + H(+) + 2-methoxy-6-(all-trans-nonaprenyl)phenol = S-adenosyl-L-methionine + 3-(all-trans-nonaprenyl)benzene-1,2-diol
Mass and charge balanced.
Compounds:
- S-adenosyl-L-homocysteine (MNXM1102167; chebi:57856), C14H20N6O5S, charge 0, SMILES NC1=NC=NC2=C1N=CN2[C@@H]1O[C@H](CSCC[C@H]([NH3+])C(=O)[O-])[C@@H](O)[C@H]1O
- H(+) (MNXM1; mnx:PROTON), H, charge 1, SMILES [H+]
- 2-methoxy-6-(all-trans-nonaprenyl)phenol (MNXM8068; chebi:84522), C52H80O2, charge 0, SMILES COC1=C(O)C(C/C=C(\C)CC/C=C(\C)CC/C=C(\C)CC/C=C(\C)CC/C=C(\C)CC/C=C(\C)CC/C=C(\C)CC/C=C(\C)CCC=C(C)C)=CC=C1
- S-adenosyl-L-methionine (MNXM1363767; chebi:59789), C15H23N6O5S, charge 1, SMILES C[S+](CC[C@H]([NH3+])C(=O)[O-])C[C@H]1O[C@@H](N2C=NC3=C2N=CN=C3N)[C@H](O)[C@@H]1O
- 3-(all-trans-nonaprenyl)benzene-1,2-diol (MNXM9977; chebi:84517), C51H78O2, charge 0, SMILES CC(C)=CCC/C(C)=C/CC/C(C)=C/CC/C(C)=C/CC/C(C)=C/CC/C(C)=C/CC/C(C)=C/CC/C(C)=C/CC/C(C)=C/CC1=CC=CC(O)=C1O
EC numbers: 2.1.1.-; 2.1.1.222 (2-polyprenyl-6-hydroxyphenol methylase)

The same reaction in each source database:
- MetaCyc RXN-9240: S-adenosyl-L-methionine + 3-(all-trans-nonaprenyl)benzene-1,2-diol => H+ + 2-methoxy-6-(all-trans-nonaprenyl)phenol + S-adenosyl-L-homocysteine
- Rhea 44608: 3-(all-trans-nonaprenyl)benzene-1,2-diol + S-adenosyl-L-methionine = 2-methoxy-6-(all-trans-nonaprenyl)phenol + S-adenosyl-L-homocysteine + H(+)
- ModelSEED rxn22483 (RXN-9240.c): S-Adenosyl-L-methionine + 2-nonaprenyl-6-hydroxyphenol = S-Adenosyl-homocysteine + H+ + 2-methoxy-6-(all-trans-nonaprenyl)phenol
- ModelSEED rxn28906 (RXNQT-4155.c): S-Adenosyl-L-methionine + 2-nonaprenyl-6-hydroxyphenol = S-Adenosyl-homocysteine + H+ + 2-methoxy-6-(all-trans-nonaprenyl)phenol
